# p-methylbenzaldehyde:NADP+ oxidoreductase
KEGG reaction R05289

Equation
p-Tolualdehyde + NADP+ + H2O <=> Toluate + NADPH + H+

Compounds
H2O (C00001, H2O)
NADPH (C00005, C21H30N7O17P3)
NADP+ (C00006, C21H29N7O17P3)
H+ (C00080, H)
Toluate (C01454, C8H8O2)
p-Tolualdehyde (C06758, C8H8O)

Substrate-product pairs
NADPH / NADP+ (RC00001)
Toluate / p-Tolualdehyde (RC00075)

Pathways
Xylene degradation (map00622)
Metabolic pathways (map01100)
Microbial metabolism in diverse environments (map01120)
Degradation of aromatic compounds (map01220)

Modules
Xylene degradation, xylene => methylbenzoate (M00537)

Enzymes
benzaldehyde dehydrogenase (NAD+) (EC 1.2.1.28)
benzaldehyde dehydrogenase (NADP+) (EC 1.2.1.7)

Orthologs
benzaldehyde dehydrogenase (NAD) (xylC, K00141)
